Candidate Mus musculus genes, from OCR of the figure and alias matching: oh, 106821731, Sirt1, Sis

Caption: Scheme summarizing the inhibition of H2O2-induced skin oxidative damage by galangin via the upregulation of antioxidant genes (HO-1) through the Sirt1/PGC-1α/Nrf2 pathway in HS68 human dermal fibroblast cells. Sirt 1: silent information regulator 1; PGC-1α: PPARγ coactivator-1α; Nrf2: NF-E2-related factor-2; HO-1: hemeoxygenase-1.
Paper: Galangin Reverses H2O2-Induced Dermal Fibroblast Senescence via SIRT1-PGC-1α/Nrf2 Signaling. Jian-Jr Lee, et al. Int J Mol Sci. 2022 Feb;23(3):1387. PMC8836071, F9
Pathway figure: Galangin Reverses H2O2-Induced Dermal Fibroblast Senescence via SIRT1-PGC-1A/Nrf2 Signaling
